Organism: Escherichia coli K-12 MG1655
General function: transcription, DNA-templated
Specific function: Positive regulator essential for the expression of allD operon. Binds to the allD promoter.

Gene Ontology
Function: positive regulation of transcription, DNA-templated; sequence-specific DNA binding; sequence-specific DNA binding transcription factor activity; transcription, DNA-templated

Protein: HTH-type transcriptional activator AllS (allS, b0504, UniProt P0ACR0)